MNXR186965: reaction in the MetaNetX namespace

Reaction: isopimarate + Flavin + H2O = Reduced flavin + isopimara-7,15-dienal + O2
Not balanced or not checked.
Compounds:
- isopimarate (MNXM1371974; chebi:58924), C20H29O2, charge -1, SMILES C=C[C@@]1(C)CC[C@H]2C(=CC[C@@H]3[C@]2(C)CCC[C@@]3(C)C(=O)[O-])C1
- Flavin (MNXM729101; seedM:cpd11630), C12H9N4O2*, charge 0, SMILES [*]N1C2=CC(C)=C(C)C=C2N=C2C(=O)NC(=O)N=C21
- H2O (WATER; mnx:WATER), H2O, charge 0, SMILES [H]O[H]
- Reduced flavin (MNXM728242; seedM:cpd21035), C12H11N4O2*, charge 0, SMILES [*]N1C2=CC(C)=C(C)C=C2NC2C(=O)NC(=O)N=C21
- isopimara-7,15-dienal (MNXM734844; chebi:52485), C20H30O, charge 0, SMILES C=C[C@@]1(C)CC[C@H]2C(=CC[C@@H]3[C@]2(C)CCC[C@@]3(C)C=O)C1
- O2 (MNXM735438; chebi:15379), O2, charge 0, SMILES O=O

The same reaction in each source database:
- ModelSEED rxn46600: O2 + Isopimaradienal + Reduced flavin = H2O + 2 H+ + Isopimaric acid + Flavin
